# HLA-F
Organism: Homo sapiens
Protein name: HLA class I histocompatibility antigen, alpha chain F

Ligands in cell-cell communication lists:
- B2M (Beta-2-microglobulin): listed by CellTalkDB, LRdb, OmniPath ligrecextra, Ramilowski 2015, connectomeDB2020, iTALK; secreted ligand; literature supported; PMID 11169396, 28636952, 33961781, 20483783
- CALR (Calreticulin): listed by CellTalkDB, LRdb, OmniPath ligrecextra, Ramilowski 2015, iTALK; putative; PMID 32196115
- KIR3DS1 (Killer cell immunoglobulin-like receptor 3DS1): listed by connectomeDB2020; most lists have ligand and receptor the other way round; plasma membrane ligand; PMID 27455421
- LILRB1 (Leukocyte immunoglobulin-like receptor subfamily B member 1): listed by Cellinker (via LIANA); most lists have ligand and receptor the other way round
- LILRB2 (Leukocyte immunoglobulin-like receptor subfamily B member 2): listed by Cellinker (via LIANA); most lists have ligand and receptor the other way round